# pyoluteorin transport system permease protein
KEGG ortholog K25187
Symbol: pltK

Functional classification
  KEGG Orthology (KO) > Brite Hierarchies > Protein families: signaling and cellular processes > Transporters
  Transporters > ABC transporters, prokaryotic type > ABC-2 type and other transporters > Pyoluteorin transporter

Cross-references
  COG: COG0842
  TC: 3.A.1.105.4

References
  Huang X et al. Identification and characterization of a putative ABC transporter PltHIJKN required for pyoluteorin production in Pseudomonas sp. M18. Gene 376:68-78 (2006) doi:10.1016/j.gene.2006.02.009
